Organism: Methanospirillum hungatei JF-1 (strain ATCC 27890 / DSM 864 / NBRC 100397 / JF-1)

Sub-pathway: (S)-tetrahydrodipicolinate from L-aspartate
Step 3 of 4: 4-hydroxy-tetrahydrodipicolinate synthase, gene dapA (Mhun_1492), UniProt Q2FNR0, EC 4.3.3.7
  L-aspartate 4-semialdehyde + pyruvate = (2S,4S)-4-hydroxy-2,3,4,5-tetrahydrodipicolinate + H2O + H(+) [RHEA:34171]
  Location: Cytoplasm
  Evidence for the pathway: by sequence model
Step 4 of 4: 4-hydroxy-tetrahydrodipicolinate reductase, gene dapB (Mhun_1493), UniProt Q2FNQ9, EC 1.17.1.8
  (S)-2,3,4,5-tetrahydrodipicolinate + NAD(+) + H2O = (2S,4S)-4-hydroxy-2,3,4,5-tetrahydrodipicolinate + NADH + H(+) [RHEA:35323]
  (S)-2,3,4,5-tetrahydrodipicolinate + NADP(+) + H2O = (2S,4S)-4-hydroxy-2,3,4,5-tetrahydrodipicolinate + NADPH + H(+) [RHEA:35331]
  Location: Cytoplasm
  Evidence for the pathway: by sequence model

Pathway: L-lysine biosynthesis via DAP pathway (amino-acid biosynthesis) in Methanospirillum hungatei JF-1 (strain ATCC 27890 / DSM 864 / NBRC 100397 / JF-1).
